Reaction: 2 oxidized [2Fe-2S]-[ferredoxin] + a 1-acyl-2-[(9Z)-hexadecenoyl]-glycerolipid + 2 H2O = 2 reduced [2Fe-2S]-[ferredoxin] + a 1-acyl-2-hexadecanoyl-glycerolipid + O2
Not balanced or not checked.
Compounds:
- oxidized [2Fe-2S]-[ferredoxin] (MNXM1089881; rheaG:10000)
- a 1-acyl-2-[(9Z)-hexadecenoyl]-glycerolipid (MNXM729157; chebi:87003), C20H34O5*2, charge 0, SMILES [*]OC[C@@H](COC([*])=O)OC(=O)CCCCCCC/C=C\CCCCCC
- H2O (WATER; mnx:WATER), H2O, charge 0, SMILES [H]O[H]
- reduced [2Fe-2S]-[ferredoxin] (MNXM1089882; rheaG:10001)
- a 1-acyl-2-hexadecanoyl-glycerolipid (MNXM151676; chebi:86999), C20H36O5*2, charge 0, SMILES [*]OC[C@@H](COC([*])=O)OC(=O)CCCCCCCCCCCCCCC
- O2 (MNXM735438; chebi:15379), O2, charge 0, SMILES O=O

The same reaction in each source database:
- Rhea: a 1-acyl-2-hexadecanoyl-glycerolipid + 2 reduced [2Fe-2S]-[ferredoxin] + O2 + 2 H(+) = a 1-acyl-2-[(9Z)-hexadecenoyl]-glycerolipid + 2 oxidized [2Fe-2S]-[ferredoxin] + 2 H2O

Names: sn-2 palmitoyl-lipid 9-desaturase
EC numbers: 1.14.19.27 (sn-2 palmitoyl-lipid 9-desaturase)
Source identifiers: Rhea 46768
MetaNetX MNXR168936
